cadmium telluride
Danio rerio, Comparative Toxicogenomics Database, MeSH C028337

Cadmium telluride analog results in increased expression of mRNA:
- sod1, xpa, xpc (PMID 23770381)

Cadmium telluride analog affects the expression of mRNA:
- ogg1, xrcc5 (PMID 23770381)

Cadmium telluride analog results in decreased expression of mRNA:
- tp53 (PMID 23770381)
